ATPAF1 (ATP synthase mitochondrial F1 complex assembly factor 1)
Signalling relations curated in SPIKE. Organism: Homo sapiens.

Interacts with: ATP5F1B (Y2H) [PMID 17145710]